# DNA-directed RNA polymerase subunit N
KEGG ortholog K03058
Symbol: rpoN
EC: 2.7.7.6

## Pathways
* RNA polymerase (map03020)

## Functional classification
* KEGG Orthology (KO) > Brite Hierarchies > Protein families: genetic information processing > Transcription machinery
* Enzymes > 2. Transferases > 2.7  Transferring phosphorus-containing groups > 2.7.7  Nucleotidyltransferases > 2.7.7.6  DNA-directed RNA polymerase
* Transcription machinery > Prokaryotic type > Archaeal type > RNA polymerase > Core subunits
* RNA polymerases [br01611.html] > RNA polymerases in prokaryotes and eukaryotes

## Cross-references
* COG: COG1644
* GO: 0003899

## References
* Hirata A and Murakami KS. Archaeal RNA polymerase. Curr Opin Struct Biol 19:724-31 (2009) doi:10.1016/j.sbi.2009.10.006
* Korkhin Y et al. Evolution of complex RNA polymerases: the complete archaeal RNA polymerase structure. PLoS Biol 7:e1000102 (2009) doi:10.1371/journal.pbio.1000102
